3,4,4a,10b-tetrahydro-4-propyl-2H,5H-(1)benzopyrano(4,3-b)-1,4-oxazin-9-ol
Homo sapiens, Comparative Toxicogenomics Database, MeSH C062458

Interactions in context:
- 3,4,4a,10b-tetrahydro-4-propyl-2H,5H-(1)benzopyrano(4,3-b)-1,4-oxazin-9-ol binds to and results in increased activity of DRD2 protein (PMID 10728880)
- 3,4,4a,10b-tetrahydro-4-propyl-2H,5H-(1)benzopyrano(4,3-b)-1,4-oxazin-9-ol binds to and results in increased activity of DRD3 protein (PMID 10728880)
